MNXR151992: flavanone,NADPH:oxygen oxidoreductase

Reaction: (2R,3R)-dihydrokaempferol (MNXM1125) + 2 H(+) (MNXM1) + 2 O2 (MNXM735438) + 2 NADPH (MNXM738702) = 2 NADP(+) (MNXM5) + (2R,3R)-dihydromyricetin (MNXM733711) + 2 H2O (WATER)
Mass and charge balanced.
Compounds:
- (2R,3R)-dihydrokaempferol (MNXM1125; chebi:15401), C15H12O6, charge 0, SMILES O=C1C2=C(O)C=C(O)C=C2O[C@H](C2=CC=C(O)C=C2)[C@H]1O
- H(+) (MNXM1; mnx:PROTON), H, charge 1, SMILES [H+]
- O2 (MNXM735438; chebi:15379), O2, charge 0, SMILES O=O
- NADPH (MNXM738702; chebi:57783), C21H26N7O17P3, charge -4, SMILES NC(=O)C1=CN([C@@H]2O[C@H](COP(=O)([O-])OP(=O)([O-])OC[C@H]3O[C@@H](N4C=NC5=C4N=CN=C5N)[C@H](OP(=O)([O-])[O-])[C@@H]3O)[C@@H](O)[C@H]2O)C=CC1
- NADP(+) (MNXM5; chebi:58349), C21H25N7O17P3, charge -3, SMILES NC(=O)C1=CC=C[N+]([C@@H]2O[C@H](COP(=O)([O-])OP(=O)([O-])OC[C@H]3O[C@@H](N4C=NC5=C4N=CN=C5N)[C@H](OP(=O)([O-])[O-])[C@@H]3O)[C@@H](O)[C@H]2O)=C1
- (2R,3R)-dihydromyricetin (MNXM733711; chebi:28429), C15H12O8, charge 0, SMILES O=C1C2=C(O)C=C(O)C=C2O[C@H](C2=CC(O)=C(O)C(O)=C2)[C@H]1O
- H2O (WATER; mnx:WATER), H2O, charge 0, SMILES [H]O[H]
EC numbers: 1.14.13.88 (Transferred entry: 1.14.14.81)

The same reaction in each source database:
- ModelSEED rxn06317 (flavanone,NADPH:oxygen oxidoreductase; R03125): 2 NADPH + 2 O2 + 2 H+ + Aromadendrin = 2 H2O + 2 NADP + Ampelopsin
